histidine utilization repressor HutC (hutC, PA5105)

Organism: Pseudomonas aeruginosa PAO1
Location: Cytoplasmic
General function: regulation of transcription, DNA-templated, histidine metabolic process, regulation of transcription, DNA-templated
Specific function: DNA binding, sequence-specific DNA binding transcription factor activity